5-(2,2-difluorobenzo(1,3)dioxol-5-ylmethylene)thiazolidine-2,4-dione
Mus musculus, Comparative Toxicogenomics Database, MeSH C505145

5-(2,2-difluorobenzo(1,3)dioxol-5-ylmethylene)thiazolidine-2,4-dione results in decreased activity of protein:
- Pik3cg (PMID 16179367)
